Organism: Homo sapiens

Subunits
Collagen alpha-1(XVIII) chain (COL18A1, UniProt P39060). COLA18A probably plays a major role in determining the retinal structure as well as in the closure of the neural tube.
Integrin alpha-5 (ITGA5, UniProt P08648). Integrin alpha-5/beta-1 is a receptor for fibronectin and fibrinogen. It recognizes the sequence R-G-D in its ligands. In case of HIV-1 infection, the interaction with extracellular viral Tat protein seems to enhance angiogenesis in Kaposi's sarcoma lesions.
Integrin beta-1 (ITGB1, UniProt P05556)

Enzyme or complex: ITGA5-ITGB1-CAL4A3 complex